AKAP14 (A kinase (PRKA) anchor protein 14)
Signalling relations curated in SPIKE. Organism: Homo sapiens.

- Interacts with: AMY1C (Y2H) [PMID 12223483]